Compound: S-(N-Hydroxy-N-methylcarbamoyl)glutathione
KEGG compound C04572

Properties:
Formula: C12H20N4O8S
Exact mass: 380.1002
Mol weight: 380.3742

Cross-references:
CAS: 144810-23-1
PubChem: 7173
NIKKAJI: J601.919F
